MNXR162083: Phospholipid: diacylglycerol acyltransferase (16:0/16:0/16:0)

Reaction: 1-18:2(9Z,12Z)-2-lysophosphatidylcholine (MNXM1091653) + Triacylglycerol (16:0/16:0/16:0) (MNXM1094173) = Phosphatidylcholine(18:2(9Z,12Z)/16:0) (MNXM1093779) + 1,2-dihexadecanoyl-sn-glycerol (MNXM3132)
Not balanced or not checked.
Compounds:
- 1-18:2(9Z,12Z)-2-lysophosphatidylcholine (MNXM1091653; biggM:1agpc182)
- Triacylglycerol (16:0/16:0/16:0) (MNXM1094173; biggM:tag160160160)
- Phosphatidylcholine(18:2(9Z,12Z)/16:0) (MNXM1093779; biggM:pc182n6160)
- 1,2-dihexadecanoyl-sn-glycerol (MNXM3132; chebi:82929), C35H68O5, charge 0, SMILES CCCCCCCCCCCCCCCC(=O)OC[C@H](CO)OC(=O)CCCCCCCCCCCCCCC

The same reaction in each source database:
- BiGG PLDAGAT_PALM_PALM_PALM_PC_8_c (Phospholipid: diacylglycerol acyltransferase (16:0/16:0/16:0)): 1-18:2(9Z,12Z)-2-lysophosphatidylcholine + Triacylglycerol (16:0/16:0/16:0) = 1,2-Diacyl-sn-glycerol (dihexadecanoyl, n-C16:0) + Phosphatidylcholine(18:2(9Z,12Z)/16:0)
